Reaction: 1-14:0-2-lysophosphatidylcholine (MNXM1091648) + octadecanoate (MNXM236) = Phosphatidylcholine(14:0/18:0) (MNXM1093705) + H2O (WATER)
Not balanced or not checked.

The same reaction in each source database:
- BiGG: H+ + Octadecanoate (n-C18:0) + 1-14:0-2-lysophosphatidylcholine = H2O H2O + Phosphatidylcholine(14:0/18:0)

Names: Phospholipase A2 (14:0/18:0) (phosphatidylcholine)

Source identifiers: BiGG PLA2PC_MYRS_STC_c
MetaNetX MNXR160907
